SynGO synapse annotation of Rab4a
Organism: Rattus norvegicus
Type: Gene Ontology causal activity model
Rationale: Rab4A was detected by immunobloting on highly purified synaptic vesicles. The presence of Rab4A in synaptic vesicles was separately identified in another study (Takamori et al., 2006; PMID 17110340) by mass spectrometry.. Experimental description: Legend to Figure 2 "Enrichment profiles of Rab GTPases on purified SVs isolated from rat brain homogenates, determined by quantitative immunoblotting"

Annotated activities:
1. activity of Rab4a [cell fractionation, immunodetection assay, qualitative western immunoblotting: PMID 20926670]
   occurs in: synaptic vesicle membrane (part of cerebral hemisphere) [PMID 20926670]

Gene products: Rab4a